L 694247
organism not stated, Comparative Toxicogenomics Database, MeSH C085632

Interactions in context:
- L 694247 binds to and results in increased activity of HTR1D protein (PMID 19014464)
